# Cytochrome b561 (cybB, b1418, UniProt P0ABE5)

Organism: Escherichia coli K-12 MG1655
EC: 1.10.3.17
General function: respiratory electron transport chain
Specific function: B-type di-heme cytochrome with a major alpha-absorption peak at 561 nm and a minor peak at 555 nm.

## Gene Ontology
Function: heme binding; integral component of membrane; metal ion binding; plasma membrane; respiratory electron transport chain